A drug

Properties:
  Formula: C17H20N4O9P. Na
  Exact mass: 478.0866
  Mol weight: 478.33

Efficacy:
  Supplement (vitamin B2)

Name of this drug: Riboflavin sodium phosphate (JP19)
KEGG drug D01622
Also called: Infuvite (TN)

Classification:
  Anatomical Therapeutic Chemical (ATC) classification > A ALIMENTARY TRACT AND METABOLISM > A11 VITAMINS > A11H OTHER PLAIN VITAMIN PREPARATIONS > A11HA Other plain vitamin preparations > A11HA04 Riboflavin (vit B2)
  Anatomical Therapeutic Chemical (ATC) classification > S SENSORY ORGANS > S01 OPHTHALMOLOGICALS > S01X OTHER OPHTHALMOLOGICALS > S01XA Other ophthalmologicals > S01XA26 Riboflavin
  Therapeutic category of drugs in Japan > 3  Agents affecting metabolism > 31  Vitamins > 313  Vitamin B preparations > 3131  Vitamin B2 preparations
  Classification of Japanese OTC drugs > Nourishing tonics and health supplements > 36 Vitamin B2 based drugs
  Classification of Japanese OTC drugs > Nourishing tonics and health supplements > 40 Vitamin B2B6 based drugs
  Classification of Japanese OTC drugs > Nourishing tonics and health supplements > 43 Vitamin containing supplements
  Risk category of Japanese OTC drugs > Third-class OTC drugs > Inorganic and organic chemicals > Riboflavin sodium phosphate
  Drugs listed in the Japanese Pharmacopoeia > Chemicals

Comment:
  Therapeutic category: 3131
  ATC code: A11HA04 S01XA26
  Chemical structure group: DG00130
  Product (DG00130): D01622<JP/US> D01913<JP> D05725<US>
  Product (mixture): D04899<JP> D07851<JP>

Cross-references:
  CAS: 130-40-5
  PubChem: 7848685
  ChEBI: 32098
  LigandBox: D01622
  J-GLOBAL: J9.184G
